# 3-mercaptopyruvate:sulfide sulfurtransferase
KEGG reaction R03105

Equation
Mercaptopyruvate + Thioredoxin <=> Hydrogen sulfide + Pyruvate + Thioredoxin disulfide

Compounds
* Pyruvate (C00022, C3H4O3)
* Hydrogen sulfide (C00283, H2S)
* Thioredoxin (C00342, C10H14N4O4S2R4)
* Thioredoxin disulfide (C00343, C10H12N4O4S2R4)
* Mercaptopyruvate (C00957, C3H4O3S)

Substrate-product pairs
* Pyruvate / Mercaptopyruvate (RC00214)

Pathways
* Cysteine and methionine metabolism (map00270)
* Metabolic pathways (map01100)

Enzymes
* 3-mercaptopyruvate sulfurtransferase (EC 2.8.1.2)

Orthologs
* thiosulfate/3-mercaptopyruvate sulfurtransferase (TST, MPST, K01011): human MPST, TST; budding yeast TUM1; Arabidopsis RDH2, MST1; E. coli sseA

Comment
* two-step reaction (see R12689+R12690)

Cross-references
* RHEA: 21743
